Text mining of the figure suggests these Homo sapiens genes: ESR2, TYMS, MFAP1, TST

Caption: Schematic representation of the triple pulse stimulation (TST). (A) Experimental setup with three stimulation devices that are triggered at a defined temporal pattern by a synchronization device. A transcranial magnetic stimulation of the M1-Hand (1) is followed by an electric supramaximal stimulation of the distal peripheral nerve (2) and supramaximal stimulation at the Erb’s point at the proximal nerve pathway (3). (B) Schematic representation of the stimulation of different segments of the pathway in normal subjects. (C) Altered propagation of action potentials in peripheral nerves and the motor response induced by TST in the presence of a partial corticospinal block. (D) Peripheral stimulation with initial stimulation over the Erb’s point instead of the TMS of the contralateral hand area. Amplitude (AMP) of MEP from the intrinsic hand muscles. UMN = upper (corticospinal) motoneuron, LMN = lower (peripheral) motoneuron. AMPTST Amplitude after TST (modified from: Siebner HR, Ziemann U. Das TMS-Buch, Heidelberg: Springer Medizin Verlag, 2007, with kind permission of Springer Medizin Verlag).
Paper: A practical guide to diagnostic transcranial magnetic stimulation: Report of an IFCN committee. S. Groppa, et al. Clin Neurophysiol. ;123(5):858-882. PMC4890546, F8
Pathway figure: Schematic representation of the triple pulse stimulation (TST)
